Tamoxifen
Taeniopygia guttata, Comparative Toxicogenomics Database, MeSH D013629

Tamoxifen results in decreased expression of mRNA:
- ARC, EGR1, FOS (PMID 19420261)
